Target: SPSB1
Organism: Homo sapiens
Identifier: Q96BD6
Protein name: SPRY domain-containing SOCS box protein 1

Regulation collected from pathway and interaction resources:
MET (Hepatocyte growth factor receptor) acts on SPSB1 [HPRD, PhosphoPoint, dbPTM; PMID 15713673]
AR (Androgen receptor) regulates transcription of SPSB1 [HTRIdb; PMID 20610535]
ESR2 (Estrogen receptor beta) regulates transcription of SPSB1 [PAZAR; PMID 21235772]
Phosphorylation at Tyr31 by MET [dbPTM; PMID 15713673]
Binding partners, no direction known: ELOC [HINT, InnateDB, Lit-BM-17; PMID 15601820, 19159283, 21199876]; PAWR [ELM, HINT, LMPID, Lit-BM-17; PMID 20561531]

Intercellular roles and location: intracellular